Arginine and Proline Metabolism in Escherichia coli O139:H28 str. E24377A
Subsystem of iEcE24377_1341, a genome-scale metabolic model of Escherichia coli O139:H28 str. E24377A. It holds 41 reactions and 41 genes.

- S-Adenosyl-L-methionine + H+ => S-Adenosylmethioninamine + CO2 in the cytosol. Adenosylmethionine decarboxylase (EC 4.1.1.50), encoded by speD [EcE24377A_0122]. Rhea 15982, 15983; KEGG R00178; MetaNetX MNXR95455.
- 1,5-Diaminopentane + S-Adenosylmethioninamine => 5-Methylthioadenosine + H+ + N-3-aminopropyl-1,5-diaminopentane in the cytosol. Aminopropylcadaverine synthase (EC 2.5.1.16), encoded by speE [EcE24377A_0123]. Rhea 33387, 33389; KEGG R08359; MetaNetX MNXR95867.
- 5-Methylthioadenosine + H2O => 5-Methylthio-D-ribose + Adenine in the cytosol. Methylthioadenosine nucleosidase (EC 3.2.2.9, 3.2.2.16), encoded by mtnN [EcE24377A_0164]. Rhea 13620, 13619; KEGG R01401; MetaNetX MNXR101744.
- S-Adenosylmethioninamine + Putrescine => 5-Methylthioadenosine + H+ + Spermidine in the cytosol. Spermidine synthase (EC 2.5.1.16), encoded by speE [EcE24377A_0123]. Rhea 12724, 12721; KEGG R01920; MetaNetX MNXR95860.
- ATP + Reduced glutathione + Spermidine => ADP + Glutathionylspermidine + H+ + Phosphate in the cytosol. Glutathionylspermidine synthetase (EC 6.3.1.8, 6.3.1.9), encoded by gsp [EcE24377A_3455]. Rhea 21272, 21273; KEGG R01917; MetaNetX MNXR100438.
- Glutathionylspermidine + H2O => Reduced glutathione + Spermidine in the cytosol. Glutathionylspermidine amidase (EC 3.5.1.-, 3.5.1.78), encoded by gsp [EcE24377A_3455]. Rhea 17175, 17173; KEGG R01918; MetaNetX MNXR100437.
- Acetyl-CoA + Spermidine => N1-Acetylspermidine + CoA + H+ in the cytosol. Spermidine acetyltransferase (EC 2.3.1.57), encoded by speG [EcE24377A_1791]. Rhea 28153, 28151; MetaNetX MNXR104491.
- Acetyl-CoA + Spermidine => CoA + H+ + N8-Acetylspermidine in the cytosol. Spermidine acetyltransferase (N8) (EC 2.6.1.29, 2.3.1.57), encoded by speG [EcE24377A_1791]. Rhea 28272, 28273; MetaNetX MNXR104492.
- N2-Acetyl-L-ornithine + H2O => Acetate + Ornithine in the cytosol. Acetylornithine deacetylase (EC 3.5.1.16, 3.5.1.14), encoded by argE [EcE24377A_4496]. Rhea 15941, 15942; KEGG R00669; MetaNetX MNXR95377.
- Carbamoyl phosphate + Ornithine <=> L-Citrulline + H+ + Phosphate in the cytosol. Ornithine carbamoyltransferase (EC 2.1.3.3), encoded by argF [EcE24377A_4825]. Rhea 19514, 19516; KEGG R01398; MetaNetX MNXR102137.
- L-Aspartate + ATP + L-Citrulline => AMP + N(omega)-(L-Arginino)succinate + H+ + Diphosphate in the cytosol. Argininosuccinate synthase (EC 6.3.4.5), encoded by argG [EcE24377A_3657]. Rhea 10933, 10935; KEGG R01954; MetaNetX MNXR138060.
- N(omega)-(L-Arginino)succinate <=> L-Arginine + Fumarate in the cytosol. Argininosuccinate lyase (EC 4.3.2.1), encoded by argH [EcE24377A_4499]. Rhea 24021, 24020; KEGG R01086; MetaNetX MNXR138059.
- L-Arginine + Succinyl-CoA => CoA + H+ + N2-Succinyl-L-arginine in the cytosol. Arginine succinyltransferase (EC 2.3.1.109), encoded by astA [EcE24377A_1969]. Rhea 15185, 15187; KEGG R00832; MetaNetX MNXR96115.
- 2 H2O + 2 H+ + N2-Succinyl-L-arginine => CO2 + 2 Ammonium + N2-Succinyl-L-ornithine in the cytosol. Succinylarginine dihydrolase (EC 3.5.3.23), encoded by astB [EcE24377A_1967]. Rhea 19534, 19535; KEGG R04189; MetaNetX MNXR104239.
- 2-Oxoglutarate + N2-Succinyl-L-ornithine => L-Glutamate + N2-Succinyl-L-glutamate 5-semialdehyde in the cytosol. Succinylornithine transaminase (EC 2.6.1.81), encoded by astC [EcE24377A_1970]. Rhea 16954, 16953; KEGG R04217; MetaNetX MNXR104477.
- Acetyl-CoA + L-Glutamate => N-Acetyl-L-glutamate + CoA + H+ in the cytosol. N-acetylglutamate synthase (EC 2.3.1.1), encoded by argA [EcE24377A_3138]. Rhea 24295, 24292; KEGG R00259; MetaNetX MNXR95259.
- N-Acetyl-L-glutamate + ATP => N-Acetyl-L-glutamyl 5-phosphate + ADP in the cytosol. Acetylglutamate kinase (EC 2.7.2.8), encoded by argB [EcE24377A_4498]. Rhea 14632, 14631; KEGG R02649; MetaNetX MNXR95256.
- N-Acetyl-L-glutamate 5-semialdehyde + NADP+ + Phosphate <=> N-Acetyl-L-glutamyl 5-phosphate + H+ + NADPH in the cytosol. N-acetyl-g-glutamyl-phosphate reductase (EC 1.2.1.38), encoded by argC [EcE24377A_4497]. Rhea 21590, 21591; KEGG R03443; MetaNetX MNXR95530.
- N2-Acetyl-L-ornithine + 2-Oxoglutarate <=> N-Acetyl-L-glutamate 5-semialdehyde + L-Glutamate in the cytosol. Acetylornithine transaminase (EC 2.6.1.11), encoded by astC [EcE24377A_1970] or argD [EcE24377A_3829]. Rhea 18051, 18050; KEGG R02283; MetaNetX MNXR95388.
- N-Acetyl-L-glutamate 5-semialdehyde + H2O => Acetate + L-Glutamate 5-semialdehyde in the cytosol. N-acetylornithine deacetylase, encoded by argE [EcE24377A_4496]. Rhea 30505, 30503; MetaNetX MNXR101860.
- L-Glutamate 5-semialdehyde => 1-Pyrroline-5-carboxylate + H2O + H+ in the cytosol. L-glutamate 5-semialdehyde dehydratase (spontaneous), spontaneous (no gene). Rhea 28237, 28234; KEGG R03314; MetaNetX MNXR99897.
- 1-Pyrroline-5-carboxylate + 2 H2O + NAD+ => L-Glutamate + H+ + NADH in the cytosol. 1-pyrroline-5-carboxylate dehydrogenase (EC 1.5.1.12, 1.2.1.88), encoded by putA [EcE24377A_1132]. Rhea 16417, 16418; KEGG R00707; MetaNetX MNXR102301.
- ATP + L-Glutamate => ADP + L-Glutamate 5-phosphate in the cytosol. Glutamate 5-kinase (EC 2.7.2.11), encoded by proB [EcE24377A_0274]. Rhea 14878, 14880; KEGG R00239; MetaNetX MNXR100277.
- L-Glutamate 5-phosphate + H+ + NADPH => L-Glutamate 5-semialdehyde + NADP+ + Phosphate in the cytosol. Glutamate-5-semialdehyde dehydrogenase (EC 1.2.1.41), encoded by proA [EcE24377A_0275]. Rhea 19541, 19543; KEGG R03313; MetaNetX MNXR99896.
- 2-keto-4-methylthiobutyrate + L-Glutamate => 2-Oxoglutarate + L-Methionine in the cytosol. 2-keto-4-methylthiobutyrate transamination (EC 2.6.1.57, 2.6.1.5), encoded by tyrB [EcE24377A_4606]. Rhea 25799, 25797; KEGG R07396; MetaNetX MNXR95923.
- 4-Aminobutanoate + 2-Oxoglutarate => L-Glutamate + Succinic semialdehyde in the cytosol. 4-aminobutyrate transaminase (EC 2.6.1.19), encoded by gabT2 [EcE24377A_2942] or gabT1 [EcE24377A_1512]. Rhea 23353, 23352; KEGG R01648; MetaNetX MNXR95186.
- H+ + NADH + Succinic semialdehyde <=> Gamma-hydroxybutyrate + NAD+ in the cytosol. Gamma-hydroxybutyrate dehydrogenase (NADH) (EC 1.1.1.61), encoded by EcE24377A_4405. Rhea 23948, 23950; KEGG R01644; MetaNetX MNXR100140.
- H2O + NAD+ + Succinic semialdehyde => 2 H+ + NADH + Succinate in the cytosol. Succinate-semialdehyde dehydrogenase (NAD) (EC 1.2.1.16, 1.2.1.24), encoded by EcE24377A_1725. Rhea 13218, 13219; KEGG R00713; MetaNetX MNXR104540.
- H2O + NADP+ + Succinic semialdehyde => 2 H+ + NADPH + Succinate in the cytosol. Succinate-semialdehyde dehydrogenase (NADP) (EC 1.2.1.79, 1.2.1.16), encoded by gabD [EcE24377A_2941] or EcE24377A_1725. Rhea 13216, 13215; KEGG R00714; MetaNetX MNXR104541.
- 2-Oxoglutarate + Putrescine => 4-Aminobutanal + L-Glutamate in the cytosol. Putrescine Transaminase (EC 2.6.1.29, 2.6.1.82), encoded by rocD [EcE24377A_3540]. Rhea 23817, 23819; KEGG R01155; MetaNetX MNXR103337.
- 4-Aminobutanal + H2O + NAD+ => 4-Aminobutanoate + 2 H+ + NADH in the cytosol. Aminobutyraldehyde dehydrogenase (EC 1.2.1.19, 1.2.1.3, 1.2.1.-), encoded by ydcW [EcE24377A_1624]. Rhea 19108, 19105; KEGG R02549; MetaNetX MNXR95191.
- 1-Pyrroline-5-carboxylate + 2 H+ + NADPH => NADP+ + L-Proline in the cytosol. Pyrroline-5-carboxylate reductase (EC 1.5.1.2), encoded by proC [EcE24377A_0413]. Rhea 14111, 14112; KEGG R01251; MetaNetX MNXR102302.
- FAD + L-Proline => 1-Pyrroline-5-carboxylate + FADH2 + H+ in the cytosol. Proline dehydrogenase (EC 1.5.-.-, 1.5.99.8), encoded by putA [EcE24377A_1132]. Rhea 26124, 26127; KEGG R10507; MetaNetX MNXR103187.
- H2O + NAD+ + N2-Succinyl-L-glutamate 5-semialdehyde => 2 H+ + NADH + N2-Succinyl-L-glutamate in the cytosol. Succinylglutamic semialdehyde dehydrogenase (EC 1.2.1.71), encoded by astD [EcE24377A_1968]. Rhea 10813, 10812; KEGG R05049; MetaNetX MNXR104368.
- H2O + N2-Succinyl-L-glutamate => L-Glutamate + Succinate in the cytosol. Succinylglutamate desuccinylase (EC 3.5.1.96), encoded by astE [EcE24377A_1966]. Rhea 15170, 15172; KEGG R00411; MetaNetX MNXR104362.
- L-Arginine + H+ => Agmatine + CO2 in the cytosol. Arginine decarboxylase (EC 4.1.1.19), encoded by adiA [EcE24377A_4671]. Rhea 17641, 17642; KEGG R00566; MetaNetX MNXR95940.
- Agmatine + H2O => Putrescine + Urea in the cytosol. Agmatinase (EC 3.5.3.11), encoded by speB [EcE24377A_3279]. Rhea 13929, 13931; KEGG R01157; MetaNetX MNXR95554.
- H+ + Ornithine => CO2 + Putrescine in the cytosol. Ornithine Decarboxylase (EC 4.1.1.17), encoded by speC [EcE24377A_3311] or speF [EcE24377A_0718]. Rhea 22964, 22967; KEGG R00670; MetaNetX MNXR102209.
- L-Arginine + H+ => Agmatine + CO2 in the periplasm. Arginine decarboxylase (EC 4.1.1.19), encoded by speA [EcE24377A_3281]. Rhea 17641, 17642; KEGG R00566; MetaNetX MNXR95940.
- 2 ATP + L-Glutamine + H2O + Bicarbonate => 2 ADP + Carbamoyl phosphate + L-Glutamate + 2 H+ + Phosphate in the cytosol. Carbamoyl-phosphate synthase (glutamine-hydrolysing) (EC 6.3.5.5), encoded by carA [EcE24377A_0033] and carB [EcE24377A_0034]. Rhea 18635, 18633; KEGG R00575; MetaNetX MNXR96485.
- H2O + L-Prolinylglycine => Glycine + L-Proline in the cytosol. Aminopeptidase (pro-gly), encoded by pepA [EcE24377A_4832] or pepD [EcE24377A_0269] or pepB [EcE24377A_2807] or pepN [EcE24377A_1033]. Rhea 28802, 28799; MetaNetX MNXR95829.